Nassar2022 - Microbome nucleic acid extraction kit NER model (BioModels MODEL2202170007)

Microbiome nucleic acid extraction kit model is a Named Entity Recognition (NER) model that identifies and annotates the name of the kits used in extracting microbiome nucleic acids in texts. This is the final model version used to annotate metagenomics publications in Europe PMC and enrich metagenomics studies in MGnify with kits metadata from literature. For more information, please refer to the following blogs: http://blog.europepmc.org/2020/11/europe-pmc-publications-metagenomics-annotations.html https://www.ebi.ac.uk/about/news/service-news/enriched-metadata-fields-mgnify-based-text-mining-associated-publications
Publication: A machine learning framework for discovery and enrichment of metagenomics metadata from open access publications. | Maaly Nassar, Alexander B Rogers, Francesco Talo', Santiago Sanchez, Zunaira Shafique, Robert D Finn, Johanna McEntyre | GigaScience , 8/ 2022 , Volume 11 , pages: giac077 , PubMed ID: 35950838

Format: Other

Annotations: is (1 statement); BioModels Database MODEL2202170007; isDescribedBy (1 statement); PubMed 35950838